Pathway figure: Computational gene interaction predictions: network of E12 telencephalon-specific miRNA involved in the Neurotransmitters and other nervous system signalling pathways
Paper: Ontogeny of small RNA in the regulation of mammalian brain development. Sharon L Hollins, et al. BMC Genomics. 2014;15(1):777. PMC4171549, F2
Candidate Homo sapiens genes, from OCR of the figure and alias matching: CALM1, BDNF, CAP1, NRP1, TAC1, MEF2A, HNRNPK, EGFR, HDAC4, GCH1, JAK2, CDC42, SP1, KCNJ2, IKBKB, ARPC3, UTRN, BACE1, LIFR, DNAJB1, TUBB2A, GPR37, ADCY9, LAMC1

Caption: Computational gene interaction predictions: network of E12 telencephalon-specific miRNA involved in the Neurotransmitters and other nervous system signalling pathways. A network of putative gene targets of the 32 telencephalon-specific miRNA at E12 was constructed with the Ingenuity Systems Pathway Analysis (IPA) software. Solid grey lines specify direct relationships whereas dotted grey lines indicate indirect interactions. Genes involved in select neurodevelopmental processes are indicated with solid color lines.
